Equation: UDP-2-acetamido-3-amino-2,3-dideoxy-alpha-D-glucuronate + acetyl-CoA = UDP-2,3-diacetamido-2,3-dideoxy-alpha-D-glucuronate + CoA + H(+)
Left side:
- UDP-2-acetamido-3-amino-2,3-dideoxy-alpha-D-glucuronate [UDP-2-acetamido-3-ammonio-2,3-dideoxy-α-D-glucuronate(2−)]: CHEBI:62245; formula C17H24N4O17P2, charge -2; SMILES CC(=O)N[C@H]1[C@@H](OP(=O)([O-])OP(=O)([O-])OC[C@H]2O[C@@H](n3ccc(=O)[nH]c3=O)[C@H](O)[C@@H]2O)O[C@H](C(=O)[O-])[C@@H](O)[C@@H]1[NH3+]
- acetyl-CoA [acetyl-CoA(4−)]: CHEBI:57288; formula C23H34N7O17P3S, charge -4; SMILES CC(=O)SCCNC(=O)CCNC(=O)[C@H](O)C(C)(C)COP(=O)([O-])OP(=O)([O-])OC[C@H]1O[C@@H](n2cnc3c(N)ncnc32)[C@H](O)[C@@H]1OP(=O)([O-])[O-]
Right side:
- UDP-2,3-diacetamido-2,3-dideoxy-alpha-D-glucuronate [UDP-2,3-diacetamido-2,3-dideoxy-α-D-glucuronate]: CHEBI:58745; formula C19H25N4O18P2, charge -3; SMILES CC(=O)N[C@H]1[C@@H](OP(=O)([O-])OP(=O)([O-])OC[C@H]2O[C@@H](n3ccc(=O)[nH]c3=O)[C@H](O)[C@@H]2O)O[C@H](C(=O)[O-])[C@@H](O)[C@@H]1NC(C)=O
- CoA [coenzyme A(4−)]: CHEBI:57287; formula C21H32N7O16P3S, charge -4; SMILES CC(C)(COP(=O)([O-])OP(=O)([O-])OC[C@H]1O[C@@H](n2cnc3c(N)ncnc32)[C@H](O)[C@@H]1OP(=O)([O-])[O-])[C@@H](O)C(=O)NCCC(=O)NCCS
- H(+) [hydron]: CHEBI:15378; formula H, charge 1; SMILES [H+]
Reaction SMILES (left to right): CC(=O)N[C@H]1[C@@H](OP(=O)([O-])OP(=O)([O-])OC[C@H]2O[C@@H](N3C=CC(=O)NC3=O)[C@H](O)[C@@H]2O)O[C@H](C(=O)[O-])[C@@H](O)[C@@H]1[NH3+].CC(=O)SCCNC(=O)CCNC(=O)[C@H](O)C(C)(C)COP(=O)([O-])OP(=O)([O-])OC[C@H]1O[C@@H](N2C=NC3=C2N=CN=C3N)[C@H](O)[C@@H]1OP(=O)([O-])[O-]>>CC(=O)N[C@H]1[C@@H](OP(=O)([O-])OP(=O)([O-])OC[C@H]2O[C@@H](N3C=CC(=O)NC3=O)[C@H](O)[C@@H]2O)O[C@H](C(=O)[O-])[C@@H](O)[C@@H]1NC(C)=O.CC(C)(COP(=O)([O-])OP(=O)([O-])OC[C@H]1O[C@@H](N2C=NC3=C2N=CN=C3N)[C@H](O)[C@@H]1OP(=O)([O-])[O-])[C@@H](O)C(=O)NCCC(=O)NCCS.[H+]
Status: approved, chemically balanced.

Enzymes curated in Swiss-Prot (1 proteins, 1 organisms):
- Pseudomonas aeruginosa (strain ATCC 15692 / DSM 22644 / CIP 104116 / JCM 14847 / LMG 12228 / 1C / PRS 101 / PAO1): wbpD (G3XD01; experimental; PMID:19282284, PMID:19348502)

Literature: PMID:19282284, PMID:19348502

Enzyme classification: EC 2.3.1.201, UDP-2-acetamido-3-amino-2,3-dideoxy-glucuronate N-acetyltransferase
Cross-references: MetaCyc RXN-13589; KEGG R10100
Rhea entry RHEA:33587.
